Organism: Chelativorans sp. (strain BNC1)

Sub-pathway: N-acetyl-alpha-D-glucosamine 1-phosphate from alpha-D-glucosamine 6-phosphate (route II)
Step 2 of 2: Bifunctional protein GlmU, gene glmU (Meso_1770), UniProt Q11HG1, EC 2.7.7.23, 2.3.1.157
  alpha-D-glucosamine 1-phosphate + acetyl-CoA = N-acetyl-alpha-D-glucosamine 1-phosphate + CoA + H(+) [RHEA:13725]
  N-acetyl-alpha-D-glucosamine 1-phosphate + UTP + H(+) = UDP-N-acetyl-alpha-D-glucosamine + diphosphate [RHEA:13509]
  Cofactors: Mg(2+)
  Location: Cytoplasm
  Function: Catalyzes the last two sequential reactions in the de novo biosynthetic pathway for UDP-N-acetylglucosamine (UDP-GlcNAc). The C-terminal domain catalyzes the transfer of acetyl group from acetyl coenzyme A to glucosamine-1-phosphate (GlcN-1-P) to produce N-acetylglucosamine-1-phosphate (GlcNAc-1-P), which is converted into UDP-GlcNAc by the transfer of uridine 5-monophosphate (from uridine 5-triphosphate), a reaction catalyzed by the N-terminal domain.
  Evidence for the pathway: by sequence model

Sub-pathway: UDP-N-acetyl-alpha-D-glucosamine from N-acetyl-alpha-D-glucosamine 1-phosphate
Step 1 of 1: Bifunctional protein GlmU, gene glmU (Meso_1770), UniProt Q11HG1, EC 2.7.7.23, 2.3.1.157
  alpha-D-glucosamine 1-phosphate + acetyl-CoA = N-acetyl-alpha-D-glucosamine 1-phosphate + CoA + H(+) [RHEA:13725]
  N-acetyl-alpha-D-glucosamine 1-phosphate + UTP + H(+) = UDP-N-acetyl-alpha-D-glucosamine + diphosphate [RHEA:13509]
  Cofactors: Mg(2+)
  Location: Cytoplasm
  Evidence for the pathway: by sequence model

Pathway: UDP-N-acetyl-alpha-D-glucosamine biosynthesis (nucleotide-sugar biosynthesis) in Chelativorans sp. (strain BNC1).
